Prom1: innate immunity interactions
Curated in InnateDB. Organism: Mus musculus.

- Sox2 interacts with Prom1 (physical association; Prom1 dna). chromatin immunoprecipitation assay, squamous epithelial cell, squamous cell carcinoma cell, PMID 24909994